Category: Reflex, Triceps, Absent
Organism: Homo sapiens
Source: DisGeNet, disease

Members (5):
ABAT, ATXN7, CHRNB2, PMP22, TTPA